MetaCyc pathway: gibberellin inactivation I (2β-hydroxylation)

10 reactions in ModelSEED biochemistry, ordered through shared intermediates.

1. rxn02699 | (gibberellin-1),2-oxoglutarate:oxygen oxidoreductase (2beta-hydroxylating) | O2 + 2-Oxoglutarate + Gibberellin 20 => CO2 + Succinate + Gibberellin A29 | EC 1.14.11.-, 1.14.11.13
2. rxn21782 | RXN-114.c | O2 + 2-Oxoglutarate + Gibberellin A29 => H2O + CO2 + Succinate + H+ + Gibberellin A29-catabolite | EC 1.14.11.-
3. rxn04210 | (gibberellin-1),2-oxoglutarate:oxygen oxidoreductase (2beta-hydroxylating) | O2 + 2-Oxoglutarate + Gibberellin A9 => CO2 + Succinate + Gibberellin A51 | EC 1.14.11.-, 1.14.11.13
4. rxn23721 | RXN-172.c | O2 + 2-Oxoglutarate + Gibberellin A51 => H2O + CO2 + Succinate + H+ + Gibberellin A51-catabolite | EC 1.14.11.-
5. rxn04211 | (gibberellin-1),2-oxoglutarate:oxygen oxidoreductase (2beta-hydroxylating) | O2 + 2-Oxoglutarate + Gibberellin A4 => CO2 + Succinate + Gibberellin A34 | EC 1.14.11.-, 1.14.11.13
6. rxn23818 | RXN-292.c | O2 + 2-Oxoglutarate + Gibberellin A34 => H2O + CO2 + Succinate + H+ + Gibberellin A34-catabolite | EC 1.14.11.-
7. rxn22149 | RXN-118.c | O2 + 2-Oxoglutarate + Gibberellin A8 => H2O + CO2 + Succinate + H+ + Gibberellin A8-catabolite | EC 1.14.11.-
8. rxn25198 | RXN-886.c | O2 + 2-Oxoglutarate + 2 H+ + Gibberellin 44 => CO2 + Succinate + GA98 | EC 1.14.11.-
9. rxn25593 | RXN-947.c | O2 + 2-Oxoglutarate + Gibberellin A12 => CO2 + Succinate + GA110 | EC 1.14.11.-
10. rxn25929 | RXN-991.c | O2 + 2-Oxoglutarate + Gibberellin A53 => CO2 + Succinate + GA97 | EC 1.14.11.-

Classes: Gibberellin Degradation; Gibberellin Inactivation; Plant Hormone Degradation; Inactivation; Hormone Degradation; Activation/Inactivation/Interconversion; Metabolic Clusters; Degradation/Utilization/Assimilation